Metabolic pathway analysis for flavonoid biosynthesis
Metabolomic Analysis Reveals the Diversity of Defense Metabolites in Nine Cereal Crops. Sishu Huang, et al. Plants (Basel). 2025 Feb;14(4). PMC11859589, F7

Metabolic pathway analysis for flavonoid biosynthesis. PAL, phenylalanine ammonialyase; 4CL, 4-coumarate-CoA ligase; C4H, cinnamic acid 4-hydroxylase; CHS, chalcone synthase; CHI, chalcone isomerase; F3H, flavonoid 3-hydroxylase; FH, flavonoid hydroxylase; F2H, flavonoid 2-hydroxylase; DH, dehydratase; DFR, dihydroflavonol 4-reductase; ANS, anthocyanin synthase; FLS, flavonol synthase; FNS, flavone synthase; OMT, O-methyltransferase; 3′5′OMT, 3′5′O-methyltransferase; 4′OMT, 4′O-methyltransferase; OGT, O-glycosyltransferase; CGT, C-glycosyltransferase. Parentheses indicate that only a part of the products requires this enzyme

Text mining of the figure suggests these Homo sapiens genes: BRD2, CGA, FSHB, FH, OGT, EOGT, POMGNT1, POMGNT2, PAM, LRIT1, SHCBP1, LYST, UGT8
